Text mining of the figure suggests these Homo sapiens genes: EGFR, IGF1, IRS1

Caption: Model of the signaling pathway by which FSH, via PKA, regulates the PI3K and ERK pathways in GCs. The results presented here support the contributions of constitutively active pathway components upstream of ERK, the ability of MKP3(DUSP6) to dephosphorylate MEK-phosphorylated ERK in the absence of FSH, and the ability of FSH, in a PKA-dependent manner, to inhibit the phosphatase activity of the likely ERK DUSP, MKP3. The ability of ERK to promote phosphorylation/activation of the transcriptional factor YB1 is based on a prior publication (). The ability of PKA to sensitize IRS1 to the tyrosine kinase activity of the insulin-like growth factor 1 receptor (IGF1R) is also based on prior publications (, ).
Paper: Follicle-Stimulating Hormone (FSH)-dependent Regulation of Extracellular Regulated Kinase (ERK) Phosphorylation by the Mitogen-activated Protein (MAP) Kinase Phosphatase MKP3 . Elyse M. Donaubauer, et al. J Biol Chem. 2016 Sep 9;291(37):19701-19712. PMC5016702, F8
Pathway figure: The signaling pathway by which FSH, via PKA, regulates the PI3K and ERK pathways in GCs
